Candidate Homo sapiens genes, from OCR of the figure and alias matching: ERCC8, CSH1, HSPA9, CSH2, ERCC6, MDM2, TP53, TP63, TP73

Caption: Molecular roles of CS proteins. CSA and CSB operate in DNA repair as components of the TC-NER pathway which removes RNA polymerase blocking lesions and in repair of endogenous DNA damage in the nucleus and mitochondria by interacting with BER/SSBR proteins and stimulating removal of base damage. CSB acts in basal nuclear transcription by promoting elongation by RNAPI and RNAPII and plays a larger overall role in transcriptome regulation/programming. CSA and CSB both physically interact with p53 and stimulate Mdm2-dependent ubiquitination and subsequent degradation of p53. In the absence of CSA or CSB, Mdm2 ubiquitination of p53 is lower, stabilizing p53 and promoting pro-apoptotic signals through p53 dependent transcriptional programming.
Paper: Cockayne syndrome, underlying molecular defects and p53. Brian R Berquist, et al. Cell Cycle. 2011 Dec 1;10(23):3997-3998. PMC3356806, F1
Pathway figure: Molecular roles of CS proteins
